Organism: Homo sapiens
Location: Melanosome; Secreted; extracellular space; extracellular matrix; basement membrane
General function: Involved in calcium ion binding
Specific function: Calcium-regulated membrane-binding protein whose affinity for calcium is greatly enhanced by anionic phospholipids. It binds two calcium ions with high affinity. May be involved in heat-stress response
Domains: Annexin (PF00191)

Associated metabolites
Calcium

Gene Ontology
Function: enzyme inhibitor activity; cytoskeletal protein binding; calcium-dependent phospholipid binding; phospholipase inhibitor activity; lipase inhibitor activity; ion binding; enzyme regulator activity; phospholipid binding; lipid binding; calcium ion binding; protein binding; binding; metal ion binding; cation binding

References
PMID 18669648, PMID 15164053, PMID 19534553, PMID 2174397

Protein: Putative annexin A2-like protein (gene ANXA2P2, UniProt A6NMY6, HMDBP07466, locus 9p13); also called Annexin A2 pseudogene 2, Lipocortin II pseudogene